Regulation of neural precursor cell proliferation and sensory perception enabled by prodha Drer
GO-CAM causal activity model. Organism: Danio rerio.
Gene products: prodha

Activities:
1. activity of prodha [PMID 37794116]
   is causally upstream of or within neural precursor cell proliferation [PMID 37794116]
2. activity of prodha [PMID 37794116]
   is causally upstream of or within sensory perception [PMID 37794116]